L-histidine biosynthesis in Shewanella piezotolerans (strain WP3 / JCM 13877)

Class: Amino-acid biosynthesis

Sub-pathway: L-histidine from 5-phospho-alpha-D-ribose 1-diphosphate
Step 1 of 9: ATP phosphoribosyltransferase, gene hisG (swp_3001), UniProt B8CR48, EC 2.4.2.17
  1-(5-phospho-beta-D-ribosyl)-ATP + diphosphate = 5-phospho-alpha-D-ribose 1-diphosphate + ATP [RHEA:18473]
  Cofactors: Mg(2+)
  Regulation: Feedback inhibited by histidine.
  Location: Cytoplasm
  Function: Catalyzes the condensation of ATP and 5-phosphoribose 1-diphosphate to form N'-(5'-phosphoribosyl)-ATP (PR-ATP). Has a crucial role in the pathway because the rate of histidine biosynthesis seems to be controlled primarily by regulation of HisG enzymatic activity.
  Evidence for the pathway: by sequence model
Step 4 of 9: 1-(5-phosphoribosyl)-5-[(5-phosphoribosylamino)methylideneamino] imidazole-4-carboxamide isomerase, gene hisA (swp_3007), UniProt B8CR53, EC 5.3.1.16
  1-(5-phospho-beta-D-ribosyl)-5-[(5-phospho-beta-D-ribosylamino)methylideneamino]imidazole-4-carboxamide = 5-[(5-phospho-1-deoxy-D-ribulos-1-ylimino)methylamino]-1-(5-phospho-beta-D-ribosyl)imidazole-4-carboxamide [RHEA:15469]
  Location: Cytoplasm
  Evidence for the pathway: by sequence model
Step 5 of 9: Imidazole glycerol phosphate synthase subunit HisF, gene hisF (swp_3008), UniProt B8CR54, EC 4.3.2.10
  5-[(5-phospho-1-deoxy-D-ribulos-1-ylimino)methylamino]-1-(5-phospho-beta-D-ribosyl)imidazole-4-carboxamide + L-glutamine = D-erythro-1-(imidazol-4-yl)glycerol 3-phosphate + 5-amino-1-(5-phospho-beta-D-ribosyl)imidazole-4-carboxamide + L-glutamate + H(+) [RHEA:24793]
  Location: Cytoplasm
  Function: IGPS catalyzes the conversion of PRFAR and glutamine to IGP, AICAR and glutamate. The HisF subunit catalyzes the cyclization activity that produces IGP and AICAR from PRFAR using the ammonia provided by the HisH subunit.
  Evidence for the pathway: by sequence model
